Mir142 (MGI:MGI:2676827)
GO-CAM causal activity model. Organism: Mus musculus.

Annotated activities:
- Mir142 acts causally upstream of or within cellular response to estrogen stimulus [PMID 18791161]
- Mir142 acts causally upstream of or within cellular response to decreased oxygen levels [PMID 19147652]
- Mir142 acts causally upstream of or within cellular response to lipopolysaccharide [PMID 21536037]
- Mir142 acts causally upstream of or within cellular response to leukemia inhibitory factor [PMID 20439489]